Pathway figure: The impact of PSC and tumor cells on immune cells in the pancreatic cancer stroma
Paper: Ping-Pong—Tumor and Host in Pancreatic Cancer Progression. Wei Mu, et al. Front Oncol. 2019;9:1359. PMC6927459, F12
Candidate Homo sapiens genes, from OCR of the figure and alias matching: TAM, PSC, IL4, IL10, IL13, TGFBR1, IL6, STAT3, SMAD4, SMAD2, SMAD3, CCL18, CCL22, CCL11, PCNA, BCL2, MTOR, LDHA, MICB, MICA, IL2, CD86, CTLA4, CD80, IFNG, TIGIT, ADAM10, ADAM17, SPARC, MT-CO2, CXCL12, TGFA, IGHG1, POSTN, SERPINE2, TLR9

Caption: The impact of PSC and tumor cells on immune cells in the pancreatic cancer stroma. (A) NK cells in the stroma display reduced activity. This is mainly due to MDSC and Treg that by TGFβ delivery affect TNFα and IFNγ secretion and SMAD3/4 activation, which inhibit GzmB and perforin transcription. The activating NKG2D receptor become deviated toward PSC due to higher expression of MICAB, where MICAB in tumor cells can become shed by ADAM17, free MICAB fragments further deviating NK cells from attacking the tumor cell. The activating receptors NKp46 and NKp30 become downregulated due to a metabolic shift induced by tumor cell derived LDHA and lactate. Activating receptor can also become occupied by inhibitory receptor, like TIGIT. Finally, tumor cells deliver an IgG like molecule, Ighg1, occupying the FcγR of NK cells and thereby interfering with ADCC. (B) PSC have a strong impact on driving Mϕ into TAM by the delivery of IL4, IL10, IL13, mCSF, and glucocorticoids. TAM deliver IL6 and soluble IL6 receptor binding to gp130 on tumor cells, which activates the JAK/Stat3 pathway promoting tumor cell survival and expansion by cyclin, PCNA Bcl2, and Mcl1 expression. TAM also affect the activity of additional immune cells. Lytic NK cell activity becomes inhibited by TGFβ and IP10. A shift of Th1 to Th2 is supported by TGFβ, IL10, CCL22, and Gal1. Expansion and activity of Treg is assisted by TGFβ, IP10, and CCL11. Finally, CTL recruitment, activation and lytic activity are impaired by TAM-derived TGFβ, IL10, IP10, IDO, and Gal1. (C) A central role of TGFβ in immune deviations relies on binding to the TGFβRII, which promotes RAS, PI3K, and TRAF6/4 pathway activation and on TGFβR1 binding, where phosphorylated Smad4 forms a complex with Smad2/3, the complex migrating into the nucleus promoting together with additional coactivators and transcription factor besides other transcription of NOS, PAI-1 and PDGF. (D) CTL activation is prohibited by tumor cells, PSC and immunosuppressive MDSC, Treg and TAM. The major inhibitory factors and membrane molecules are listed. PSC particularly contribute via POSTN, GAL1, SERPINE2, PGE2, and TLR9. Low level MHCI expression on tumor cells hampers CTL activation, high FASL expression contributes to CTL lysis and IDO and PDL1 are inhibitory receptors. As shown in the overview diagram, preventing CTL activation is the result of coordinated activities between all contributing components. Full name of proteins are listed in . The dense stroma and poor angiogenesis may hamper leukocyte recruitment. However, there is no paucity of immunosuppressive leukocyte, such that changes in metabolism and activation of signaling cascades are dominating immunosuppression. Feedback circles between all contributing elements create a self-replenishing vicious circle.
